A biochemical reaction

Equation
L-Phenylalanine <=> Phenethylamine + CO2

Compounds
* CO2 (C00011, CO2)
* L-Phenylalanine (C00079, C9H11NO2)
* Phenethylamine (C05332, C8H11N)

Substrate-product pairs
* L-Phenylalanine / Phenethylamine (RC00299)

Pathways
* Phenylalanine metabolism (map00360)
* Metabolic pathways (map01100)

The reaction described above: L-phenylalanine carboxy-lyase (phenylethylamine-forming)
KEGG reaction R00699

Enzymes
* aromatic-L-amino-acid decarboxylase (EC 4.1.1.28)
* phenylalanine decarboxylase (EC 4.1.1.53)

Orthologs
* aromatic-L-amino-acid/L-tryptophan decarboxylase (DDC, TDC, K01593): human DDC; Arabidopsis AAS
* phenylalanine decarboxylase (AADC, K22427)

Cross-references
* RHEA: 19720
